The Gluconeogenesis Pathway Is Involved in Maintenance of Enterohaemorrhagic Escherichia coli O157:H7 in Bovine Intestinal Content
The Gluconeogenesis Pathway Is Involved in Maintenance of Enterohaemorrhagic Escherichia coli O157:H7 in Bovine Intestinal Content. Yolande Bertin, et al. PLoS One. 2014;9(6):e98367. PMC4041753, F2

Genes with transcription up-regulated (red) and not altered (black) in EHEC EDL933 incubated in BSIC compared with M9-Glc. Genes encoding enzymes involved in irreversible GNG reactions are shown in blue. G3P: glycerol-3-phosphate; G3P-ROH: glycerophosphodiester; DHAP: dihydroxyacetone phosphate; PEP: phosphoenopyruvate; Pi: inorganic phosphate; UQ: ubiquinone; UQH2: ubiquinol.
